GADD45s (Growth Arrest and DNA Damage (GADD45) homologs)
Signalling relations curated in SPIKE. Organism: Homo sapiens.
stress sensors that modulate the response of mammalian cells to genotoxic/physiological stress.

- Family with members: GADD45A, GADD45B, GADD45G